# ICOS signalling
Organism: Homo sapiens
Source: CellChatDB v2

Ligand -> receptor pairs (+ joins subunits):
ICOSLG -> ICOS (cell-cell contact; PMID 23954143)
ICOSLG -> CD28 (cell-cell contact; KEGG: hsa04514)
ICOSLG -> CTLA4 (cell-cell contact; KEGG: hsa04514)

Ligand-side genes: ICOSLG (ICOS ligand)
Receptor genes: CD28 (T-cell-specific surface glycoprotein CD28); CTLA4 (Cytotoxic T-lymphocyte protein 4); ICOS (Inducible T-cell costimulator)